Possible Homo sapiens genes, matched automatically to the figure's text: SNAP23, MAL, AQP2, GC

Caption: Aquaporin 2 recycling, including endocytosis and both constitutive and regulated exocytosisConstitutive exocytosis occurs independently of aquaporin 2 (AQP2) phosphorylation and involves recycling of AQP2 through a trans-Golgi or recycling endosome compartment. AQP2 membrane accumulation can be increased simply by inhibiting clathrin-mediated endocytosis. The regulated pathway occurs upon vasopressin (VP) interaction with its basolateral receptor (V2R), which increases cAMP formation after Gas stimulation of the adenylyl cyclase (AC). Protein kinase A (PKA) activation results in AQP2 phosphorylation initially on residue S256. At some point, S261 is dephosphorylated and S264 and S269 phosphorylation is increased. AQP2 phosphorylation can also be increased by the cGMP/protein kinase G (PKG) pathways, upon increased activity of the soluble guanylyl cyclase (GC) by, for example, nitric oxide (NO). Extracellular hypertonicity activates the mitogen activated protein (MAP) kinase pathway and JNK, ERK and p38 activities are all required for AQP2 surface accumulation after an acute hypertonic shock. During exocytosis, AQP2 interacts with SNARE proteins and their regulatory proteins such as Munc 18-2, and these interactions may be regulated by phosphorylation. Once at the cell surface, phosphorylated AQP2 resides in endocytosis-resistant domains, and its interaction with hsc70, a protein required for clathrin-mediated endocytosis, is inhibited. AQP2 that is not phosphorylated at S256 interacts strongly with hsc70 and this may be one of several protein–protein interactions that leads to AQP2 accumulation in clathrin-coated pits, followed by endocytosis. The myeloid and lymphocyte-associated protein (MAL) also is involved in AQP2 endocytosis by an as yet unknown mechanism. Endocytosis of AQP2 is also facilitated by protein kinase C (PKC) activation (but possibly not by direct phosphorylation of AQP2), as well as by activation of dopamine (DA, D1) and prostaglandin receptors (EP3, PGE2). Finally, the actin cytoskeleton is centrally involved in AQP2 trafficking: actin depolymerization alone results in cell surface accumulation of AQP2.
Paper: Phosphorylation events and the modulation of aquaporin 2 cell surface expression. Dennis Brown, et al. Curr Opin Nephrol Hypertens. ;17(5):491-498. PMC3774073, F1
Pathway figure: Phosphorylation events and the modulation of aquaporin 2 cell surface expression.
